Organism: Arabidopsis thaliana
Source: ATRM (Arabidopsis Transcriptional Regulatory Map)

Activated targets (1):
- MYB75 (AT1G56650), production of anthocyanin pigment 1: PMID 18182030

Regulon: LZF1 regulon
Regulator gene: AT1G78600, light-regulated zinc finger protein 1
